picein
Mus musculus, Comparative Toxicogenomics Database, MeSH C050880

Interactions in context:
- picein inhibits the reaction [erastin results in decreased expression of ALPL mRNA] (PMID 38727095)
- picein inhibits the reaction [erastin results in decreased expression of ARG1 mRNA] (PMID 38727095)
- picein inhibits the reaction [erastin results in decreased expression of BMP4 mRNA] (PMID 38727095)
- picein inhibits the reaction [erastin results in decreased expression of CD163 mRNA] (PMID 38727095)
- picein inhibits the reaction [erastin results in decreased expression of CHIL3 mRNA] (PMID 38727095)
- picein inhibits the reaction [erastin results in decreased expression of GPX4 protein] (PMID 38727095)
- picein inhibits the reaction [erastin results in decreased expression of HMOX1 protein] (PMID 38727095)
- picein inhibits the reaction [erastin results in decreased expression of NFE2L2 protein] (PMID 38727095)
- picein inhibits the reaction [erastin results in decreased expression of RUNX2 protein] (PMID 38727095)
- picein inhibits the reaction [erastin results in decreased expression of SLC40A1 protein] (PMID 38727095)
- picein inhibits the reaction [erastin results in decreased expression of SLC7A11 protein] (PMID 38727095)
- picein inhibits the reaction [erastin results in decreased expression of SP7 mRNA] (PMID 38727095)
- picein inhibits the reaction [erastin results in decreased expression of SPP1 protein] (PMID 38727095)

Effects on cell and tissue processes:
- picein inhibits the reaction [erastin results in decreased alkaline phosphatase activity], in Bone Marrow, Mesenchymal Stem Cells, Cells, Cultured (PMID 38727095)
- picein inhibits the reaction [erastin results in decreased cellular metabolic process], in Bone Marrow, Mesenchymal Stem Cells, Cells, Cultured (PMID 38727095)
- picein inhibits the reaction [[erastin affects glutathione metabolic process] which results in decreased abundance of Glutathione], in Bone Marrow, Mesenchymal Stem Cells, Cells, Cultured (PMID 38727095)
- picein inhibits the reaction [[erastin results in increased lipid oxidation] which results in increased abundance of Malondialdehyde], in Bone Marrow, Mesenchymal Stem Cells, Cells, Cultured (PMID 38727095)
- picein inhibits the reaction [[erastin results in increased macrophage activation] which results in decreased expression of ARG1 mRNA], in RAW 264.7 Cells (PMID 38727095)
- picein inhibits the reaction [[erastin results in increased macrophage activation] which results in decreased expression of CD163 mRNA], in RAW 264.7 Cells (PMID 38727095)
- picein inhibits the reaction [[erastin results in increased macrophage activation] which results in decreased expression of CHIL3 mRNA], in RAW 264.7 Cells (PMID 38727095)
- picein promotes the reaction [erastin results in increased macrophage activation], in RAW 264.7 Cells (PMID 38727095)
- picein inhibits the reaction [erastin results in decreased ossification], in Bone Marrow, Mesenchymal Stem Cells, Cells, Cultured (PMID 38727095)
- picein inhibits the reaction [[erastin results in increased reactive oxygen species metabolic process] which results in increased abundance of Reactive Oxygen Species], in Bone Marrow, Mesenchymal Stem Cells, Cells, Cultured, Intracellular Space (PMID 38727095)
- picein inhibits the reaction [erastin results in decreased superoxide dismutase activity], in Bone Marrow, Mesenchymal Stem Cells, Cells, Cultured (PMID 38727095)
